CAMK2A: innate immunity interactions
Curated in InnateDB. Organism: Homo sapiens.

Phosphorylation of RAF1 by CAMK2A (phosphorylation; RAF1 as enzyme target, CAMK2A as enzyme). in-gel kinase assay, PMID 12954639
RAF1 physically interacts with CAMK2A (physical interaction). coimmunoprecipitation, thyroid cell line, PMID 12954639
SQSTM1 physically interacts with CAMK2A (physical interaction). pull down, epithelial cell, kidney cell line, PMID 14702098